A drug group

Class
* Musculo-skeletal system agent

Name of this drug group: Muscle relaxant
KEGG drug group DG02029

Members
* Peripherally-acting muscle relaxant
* DG03117  Nondepolarizing neuromuscular blocking agent
* D01215  Alcuronium chloride (JAN/USAN/INN)
* DG00767  Tubocurarine
* C07547  Tubocurarine
* D02207  Tubocurarine chloride (USP); Tubocurarine chloride hydrate (JAN)
* D08655  Tubocurarine chloride (INN)
* DG00769  Pancuronium
* C07551  Pancuronium
* D00492  Pancuronium bromide (JP19/USP/INN)
* D02292  Gallamine triethiodide (USP)
* DG00770  Vecuronium
* C07553  Vecuronium
* D00767  Vecuronium bromide (JAN/USP/INN)  <US>
* DG00771  Atracurium
* C07548  Atracurium
* D00758  Atracurium besylate (USP); Atracurium besilate (INN)  <US>
* D04435  Hexafluorenium bromide (USAN); Hexafluronium bromide (INN)
* D00764  Pipecuronium bromide (JAN/USAN/INN)
* D00760  Doxacurium chloride (USAN/INN)
* D00765  Rocuronium bromide (JAN/USP/INN)  <JP/US>
* D00763  Mivacurium chloride (USAN/INN)
* D00759  Cisatracurium besylate (USP); Cisatracurium besilate (INN)  <US>
* DG00772  Botulinum toxin
* D00783  Botulinum toxin type A (JAN)  <JP/US>
* D02735  RimabotulinumtoxinB (USAN); Botulinum toxin type B (JAN)  <US>
* D11405  PrabotulinumtoxinA (USAN)  <US>
* D08957  OnabotulinumtoxinA (USAN); EvabotulinumtoxinA (USAN)  <US>
* D09764  AbobotulinumtoxinA (USAN)
* D10012  Incobotulinumtoxin A (JAN/USAN)  <JP/US>
* D10921  DaxibotulinumtoxinA (USAN)
* D10949  LetibotulinumtoxinA (USAN)  <US>
* D10961  NivobotulinumtoxinA (USAN)
* D13185  TrenibotulinumtoxinE (JAN/USAN)
* D02204  Hexamethonium bromide (JAN/INN)
* D05703  Rapacuronium bromide (USAN/INN)
* D08553  Suxethonium chloride (INN)
* DG00768  Suxamethonium
* C07546  Succinylcholine
* D00766  Succinylcholine chloride (USP); Suxamethonium chloride (INN)  <US>
* D02275  Suxamethonium chloride hydrate (JP19)  <JP>
* Centrally acting muscle relaxant
* DG01973  Carbamate muscle relaxant
* D01824  Phenprobamate (JAN/INN)
* D00768  Carisoprodol (JAN/USP/INN)  <US>
* D00402  Methocarbamol (JAN/USP/INN)  <JP/US>
* D07274  Styramate (INN)
* D07275  Febarbamate (INN)
* D00770  Chlorphenesin carbamate (JP19/USAN)  <JP>
* D04777  Lorbamate (USAN/INN)
* D00268  Chlormezanone (JAN/INN)
* D00771  Chlorzoxazone (JAN/USP/INN)  <US>
* DG01252  Orphenadrine
* D08305  Orphenadrine (INN)
* D00774  Orphenadrine citrate (USP)  <US>
* D02599  Orphenadrine hydrochloride
* D00241  Baclofen (JP19/USP/INN)  <JP/US>
* DG00773  Tizanidine
* D08611  Tizanidine (INN)
* D00776  Tizanidine hydrochloride (JP19/USP)  <JP/US>
* DG00774  Pridinol
* D08418  Pridinol (INN)
* D02064  Pridinol mesilate (JAN)  <JP>
* D08419  Pridinol hydrochloride
* DG00766  Tolperisone
* D08617  Tolperisone (INN)
* D01507  Tolperisone hydrochloride (JP19)
* D07276  Thiocolchicoside (INN)
* D02595  Mephenesin (INN)
* D07277  Tetrazepam (INN)
* DG00775  Cyclobenzaprine
* D07758  Cyclobenzaprine (INN)
* D00772  Cyclobenzaprine hydrochloride (USP)  <US>
* DG00776  Eperisone
* D07898  Eperisone (INN)
* D01671  Eperisone hydrochloride (JP19)  <JP>
* DG00777  Fenyramidol
* D07953  Fenyramidol (INN)
* D00755  Phenyramidol hydrochloride (USAN)
* D01638  Afloqualone (JP19/INN)  <JP>
* Dantrolene
* D02347  Dantrolene (USAN/INN)
* D02274  Dantrolene sodium (USP); Dantrolene sodium hydrate (JP19)  <JP/US>
